ModelSEED biochemistry: EC 1.7.1

63 reactions.

rxn03589 | R05277 | ABEE + Sulfanilic acid <=> 4 H+ + 4-Carboxy-4'-sulfoazobenzene | EC 1.7.1.-; KEGG R05277; not balanced as written (CI:4)
rxn03700 | hydroxylaminobenzene:NADP+ oxidoreductase | NADPH + H+ + Nitrosobenzene <=> NADP + N-Hydroxyarylamine | EC 1.7.1.-; KEGG R05400; MetaCyc RXN-18437; Rhea 52888, 52889, 52890, 52891
rxn03701 | nitrosobenzene:NADP+ oxidoreductase | NADPH + H+ + Nitrobenzol => H2O + NADP + Nitrosobenzene | EC 1.7.1.-; KEGG R05401; MetaCyc RXN-18436; Rhea 52892, 52893, 52894, 52895
rxn07541 | R07727 | 2 NADPH + 2 H+ + o-Nitrobenzoate => H2O + 2 NADP + o-Hydroxylaminobenzoate | EC 1.7.1.-; KEGG R07727; MetaCyc RXN-8847
rxn07805 | R08015 | 2 NADPH + 2 H+ + 4-Hydroxylamino-2,6-dinitrotoluene => H2O + 2 NADP + 2,4-Dihydroxylamino-6-nitrotoluene | EC 1.7.1.-; KEGG R08015
rxn07806 | R08016 | NADPH + H+ + 2,4-Dihydroxylamino-6-nitrotoluene => H2O + NADP + 4-Amino-2-hydroxylamino-6-nitrotoluene | EC 1.7.1.-; KEGG R08016
rxn07808 | R08018 | NADH + H+ + 4-Hydroxylamino-2,6-dinitrotoluene => H2O + NAD + 4-Amino-2,6-dinitrotoluene | EC 1.7.1.-; KEGG R08018
rxn07809 | R08019 | NADPH + H+ + 4-Hydroxylamino-2,6-dinitrotoluene => H2O + NADP + 4-Amino-2,6-dinitrotoluene | EC 1.7.1.-; KEGG R08019
rxn07833 | R08043 | NADH + H+ + 2-Hydroxylamino-4,6-dinitrotoluene => H2O + NAD + 2-Amino-4,6-dinitrotoluene | EC 1.7.1.-; KEGG R08043
rxn07834 | R08044 | 3 NADH + 3 H+ + 2-Amino-4,6-dinitrotoluene => 2 H2O + 3 NAD + 2,6-Diamino-4-nitrotoluene | EC 1.7.1.-; KEGG R08044
rxn07835 | R08045 | 3 NADH + 3 H+ + 2-Amino-4,6-dinitrotoluene => 2 H2O + 3 NAD + 2,4-Diamino-6-nitrotoluene | EC 1.7.1.-; KEGG R08045
rxn07836 | R08046 | 3 NADH + 3 H+ + 4-Amino-2,6-dinitrotoluene => 2 H2O + 3 NAD + 2,4-Diamino-6-nitrotoluene | EC 1.7.1.-; KEGG R08046
rxn07837 | R08047 | 2 NADH + 2 H+ + 4-Amino-2,6-dinitrotoluene => H2O + 2 NAD + 4-Amino-2-hydroxylamino-6-nitrotoluene | EC 1.7.1.-; KEGG R08047
rxn16092 | R09230 | 3 NADH + 3 H+ + 2-Amino-4-nitrotoluene => 2 H2O + 3 NAD + 2,4-Diaminotoluene | EC 1.7.1.-; KEGG R09230
rxn16093 | R09231 | 3 NADH + 3 H+ + 2,4-DNT => 2 H2O + 3 NAD + 2-Amino-4-nitrotoluene | EC 1.7.1.-; KEGG R09231
rxn16094 | R09232 | 3 NADH + 3 H+ + 2,4-DNT => 2 H2O + 3 NAD + 4-Amino-2-nitrotoluene | EC 1.7.1.-; KEGG R09232
rxn16097 | R09235 | 3 NADH + 3 H+ + 4-Amino-2-nitrotoluene => 2 H2O + 3 NAD + 2,4-Diaminotoluene | EC 1.7.1.-; KEGG R09235
rxn16102 | R09240 | 3 NADPH + 3 H+ + 2-Amino-4-nitrotoluene => 2 H2O + 3 NADP + 2,4-Diaminotoluene | EC 1.7.1.-; KEGG R09240
rxn16103 | R09241 | 3 NADPH + 3 H+ + 2,4-DNT => 2 H2O + 3 NADP + 2-Amino-4-nitrotoluene | EC 1.7.1.-; KEGG R09241
rxn16104 | R09242 | 3 NADPH + 3 H+ + 2,4-DNT => 2 H2O + 3 NADP + 4-Amino-2-nitrotoluene | EC 1.7.1.-; KEGG R09242
rxn16105 | R09243 | 3 NADPH + 3 H+ + 4-Amino-2-nitrotoluene => 2 H2O + 3 NADP + 2,4-Diaminotoluene | EC 1.7.1.-; KEGG R09243
rxn16148 | 3-hydroxyaminophenol:NAD+ oxidoreductase | 2 NADH + 2 H+ + 3-Nitrophenol => H2O + 2 NAD + 3-Hydroxyaminophenol | EC 1.7.1.-; KEGG R09288
rxn20714 | R364-RXN.c | 2 H+ + 4-Nitrobenzoic acid + 2 NADH-P-OR-NOP <=> H2O + 4-hydroxylaminobenzoate + 2 NAD-P-OR-NOP | EC 1.7.1.-; MetaCyc R364-RXN
rxn22469 | 5-phospho-alpha-D-ribose-1-preQ0 reductase | NADP + NH3 + [(1R,2R,3S,4S)-4-{5-cyano-4-oxo-3H-pyrrolo[2,3-d]pyrimidin-7-yl}-2,3-dihydroxycyclopentyl]methyl phosphate <=> NADPH + H+ + 5-phospho-alpha-D-ribose-1-preQ0 | EC 1.7.1.-; MetaCyc RXN-12151
rxn31961 | nitrosobenzene:NADP+ oxidoreductase | NADPH + H+ + Nitrobenzol => H2O + NADP + Nitrosobenzene | EC 1.7.1.-; KEGG R05401; MetaCyc RXN-18436; Rhea 52892, 52893, 52894, 52895; obsolete duplicate of rxn03701, rxn31962
rxn31962 | nitrosobenzene:NADP+ oxidoreductase | NADPH + H+ + Nitrobenzol => H2O + NADP + Nitrosobenzene | EC 1.7.1.-; KEGG R05401; MetaCyc RXN-18436; Rhea 52892, 52893, 52894, 52895; obsolete duplicate of rxn03701, rxn31961
rxn32212 | hydroxylaminobenzene:NADP+ oxidoreductase | NADPH + H+ + Nitrosobenzene <=> NADP + N-Hydroxyarylamine | EC 1.7.1.-; KEGG R05400; MetaCyc RXN-18437; Rhea 52888, 52889, 52890, 52891; obsolete duplicate of rxn03700, rxn32220
rxn32220 | hydroxylaminobenzene:NADP+ oxidoreductase | NADPH + H+ + Nitrosobenzene <=> NADP + N-Hydroxyarylamine | EC 1.7.1.-; KEGG R05400; MetaCyc RXN-18437; Rhea 52888, 52889, 52890, 52891; obsolete duplicate of rxn03700, rxn32212
rxn37016 | R364-RXN.c.metaexp.NADP_NADPH | 2 NADPH + 2 H+ + 4-Nitrobenzoic acid => H2O + 2 NADP + 4-hydroxylaminobenzoate | EC 1.7.1.-; MetaCyc R364-RXN
rxn37017 | R364-RXN.c.metaexp.NAD_NADH | 2 NADH + 2 H+ + 4-Nitrobenzoic acid => H2O + 2 NAD + 4-hydroxylaminobenzoate | EC 1.7.1.-; MetaCyc R364-RXN
rxn40963 | unnamed reaction | NADH-P-OR-NOP + Nitroaromatic-Ox-Compounds <=> NAD-P-OR-NOP + Nitroaromatic-Red-Compounds | EC 1.7.1.-; MetaCyc RXN-13853; not balanced as written (CPDFORMERROR)
rxn00572 | nitrite:NADP+ oxidoreductase | NADPH + 2 H+ + Nitrate => H2O + NADP + Nitrite | EC 1.7.1.2, 1.7.1.3; KEGG R00796; MetaCyc NITRATE-REDUCTASE-NADPH-RXN, NITRATE-REDUCTASE-NADPORNOPH-RXN; Rhea 19061, 19062, 19063, 19064; also called NADPH-nitrate reductase; NADPH2:nitrate oxidoreductase; NADPH:nitrate oxidoreductase; NADPH:nitrate reductase
rxn20279 | assimilatory nitrate reductase | H2O + Nitrite + NAD-P-OR-NOP <=> 2 H+ + Nitrate + NADH-P-OR-NOP | EC 1.7.1.2; MetaCyc NITRATE-REDUCTASE-NADPORNOPH-RXN; also called NAD(P)H bispecific nitrate reductase; NAD(P)H-nitrate reductase; NAD(P)H2:nitrate oxidoreductase; assimilatory NAD(P)H-nitrate reductase
rxn32381 | Nitrate reductase (NADPH) | NADPH + 2 H+ + Nitrate => H2O + NADP + Nitrite | EC 1.7.1.2, 1.7.1.3; KEGG R00796; MetaCyc NITRATE-REDUCTASE-NADPH-RXN, NITRATE-REDUCTASE-NADPORNOPH-RXN; Rhea 19061, 19062, 19063, 19064; also called NADPH-nitrate reductase; NADPH2:nitrate oxidoreductase; NADPH:nitrate oxidoreductase; NADPH:nitrate reductase; obsolete duplicate of rxn00572
rxn00569 | Nitrite reductase (NAD(P)H) | 3 NADPH + 4 H+ + Nitrite => 2 H2O + 3 NADP + NH3 | EC 1.7.1.4; KEGG R00789; MetaCyc RXN0-6377; BiGG NTRIR2y, NTRIRy; Rhea 24632, 24633, 24634, 24635; also called ammonia:NADP+ oxidoreductase; nitrite Reductase (NADPH)
rxn13808 | ammonium-hydroxide:NADP+ oxidoreductase | 3 NADH + 4 H+ + Nitrite => H2O + 3 NAD + NH4OH | EC 1.7.1.4; KEGG R00787; BiGG NTRIRx; also called nitrite reductase (NADH)
rxn14028 | ammonium-hydroxide:NADP+ oxidoreductase | 3 NADH + 4 H+ + Nitrite => H2O + 3 NAD + NH4OH | EC 1.7.1.4; KEGG R00787; BiGG NTRIRx; also called nitrite reductase (NADH); obsolete duplicate of rxn13808
rxn14395 | ammonium-hydroxide:NAD(P)+ oxidoreductase | 3 NADPH + 4 H+ + Nitrite => H2O + 3 NADP + NH4OH | EC 1.7.1.4; KEGG R00789
rxn20287 | nitrite reductase [NAD(P)H] | H2O + NH4OH + 3 NAD-P-OR-NOP <=> 4 H+ + Nitrite + 3 NADH-P-OR-NOP | EC 1.7.1.4; MetaCyc NITRITREDUCT-RXN; also called NAD(P)H2:nitrite oxidoreductase; NADH-nitrite oxidoreductase; NADPH-nitrite reductase; ammonium-hydroxide:NAD(P)+ oxidoreductase
rxn26394 | Nitrite reductase (NAD(P)H) | 4 H+ + Nitrite + 3 NADH-P-OR-NOP <=> 2 H2O + NH3 + 3 NAD-P-OR-NOP | EC 1.7.1.4; MetaCyc RXN0-6377
rxn00017 | hydroxylamine:NAD+ oxidoreductase | 2 NAD + 2 Hydroxylamine <=> 2 NADH + 2 H+ + Hyponitrite | EC 1.7.1.5; KEGG R00023; MetaCyc HYPONITRITE-REDUCTASE-RXN; Rhea 19337, 19338, 19339, 19340; also called NADH2:hyponitrite oxidoreductase; NADH:hyponitrite oxidoreductase; hyponitrite reductase
rxn03977 | N,N-dimethyl-1,4-phenylenediamine, aniline:NADP+ oxidoreductase | NADP + Aniline + p-Amino-N,N-dimethylaniline <=> NADPH + 3 H+ + Methyl yellow | EC 1.7.1.6; not balanced as written (CI:2)
rxn14023 | N,N-dimethyl-1,4-phenylenediamine, aniline:NADP+ oxidoreductase | 2 NADP + Aniline + p-Amino-N,N-dimethylaniline <=> 2 NADPH + 2 H+ + Methyl yellow | EC 1.7.1.6; KEGG R05711; MetaCyc AZOBENZENE-REDUCTASE-RXN; also called N,N-dimethyl-4-phenylazoaniline azoreductase; NAD(P)H:1-(4'-sulfophenylazo)-2-naphthol oxidoreductase; NADPH2-dependent azoreductase; NADPH2:4-(dimethylamino)azobenzene oxidoreductase
rxn02951 | NADH:4-nitroquinoline-N-oxide oxidoreductase | 2 NADH + 2 H+ + 4-Nitroquinoline 1-oxide => H2O + 2 NAD + 4-Hydroxyaminoquinoline N-oxide | EC 1.7.1.9; KEGG R04228; MetaCyc 1.7.1.9-RXN; Rhea 22480, 22481, 22482, 22483; also called 4-(hydroxyamino)quinoline N-oxide:NADP+ oxidoreductase; 4-nitroquinoline 1-oxide reductase; 4NQO reductase; NAD(P)H2:4-nitroquinoline-N-oxide oxidoreductase
rxn02952 | NADPH:4-nitroquinoline-N-oxide oxidoreductase | 2 NADPH + 2 H+ + 4-Nitroquinoline 1-oxide => H2O + 2 NADP + 4-Hydroxyaminoquinoline N-oxide | EC 1.7.1.9; KEGG R04229; MetaCyc 1.7.1.9-RXN; Rhea 22476, 22477, 22478, 22479; also called 4-(hydroxyamino)quinoline N-oxide:NADP+ oxidoreductase; 4-nitroquinoline 1-oxide reductase; 4NQO reductase; NAD(P)H2:4-nitroquinoline-N-oxide oxidoreductase
rxn17262 | nitroquinoline-N-oxide reductase | H2O + 4-Hydroxyaminoquinoline N-oxide + 2 NAD-P-OR-NOP <=> 2 H+ + 4-Nitroquinoline 1-oxide + 2 NADH-P-OR-NOP | EC 1.7.1.9; MetaCyc 1.7.1.9-RXN; also called 4-(hydroxyamino)quinoline N-oxide:NADP+ oxidoreductase; 4-nitroquinoline 1-oxide reductase; 4NQO reductase; NAD(P)H2:4-nitroquinoline-N-oxide oxidoreductase
rxn00109 | ammonia:NAD+ oxidoreductase | NADH + 2 H+ + Hydroxylamine => H2O + NAD + NH3 | EC 1.7.1.10, 1.7.99.1; KEGG R00143; MetaCyc HYDROXYLAMINE-REDUCTASE-NADH-RXN; Rhea 20581, 20582, 20583, 20584; also called Ammonia:(acceptor) oxidoreductase; Hydroxylamine reductase (NADH); N-hydroxy amine reductase; NADH-hydroxylamine reductase
rxn27936 | Hydroxylamine reductase (NADH) | NADH + 2 H+ + Hydroxylamine => H2O + NAD + NH3 | EC 1.7.1.10, 1.7.99.1; KEGG R00143; MetaCyc HYDROXYLAMINE-REDUCTASE-NADH-RXN; Rhea 20581, 20582, 20583, 20584; also called Ammonia:(acceptor) oxidoreductase; N-hydroxy amine reductase; NADH-hydroxylamine reductase; NADH2:hydroxylamine oxidoreductase; obsolete duplicate of rxn00109
rxn02995 | NADPH:4-(dimethylamino)phenylazoxybenzene oxidoreductase | NADPH + H+ + 4-(Dimethylamino)phenylazoxybenzene => H2O + NADP + Methyl yellow | EC 1.7.1.11; KEGG R04303; MetaCyc 1.6.6.12-RXN; also called 4-(dimethylamino)phenylazobenzene:NADP+ oxidoreductase; 4-(dimethylamino)phenylazoxybenzene reductase; N,N-dimethyl-p-aminoazobenzene oxide reductase; NADPH-dependent DMAB N-oxide reductase
rxn06643 | NADPH:4-(dimethylamino)phenylazoxybenzene oxidoreductase | NADPH + H+ + 4-(Dimethylamino)phenylazoxybenzene => H2O + NADP + Methyl yellow | EC 1.7.1.11; KEGG R04303; MetaCyc 1.6.6.12-RXN; also called 4-(dimethylamino)phenylazobenzene:NADP+ oxidoreductase; 4-(dimethylamino)phenylazoxybenzene reductase; N,N-dimethyl-p-aminoazobenzene oxide reductase; NADPH-dependent DMAB N-oxide reductase; obsolete duplicate of rxn02995
rxn02839 | NADH:N-hydroxy-2-acetamidofluorene N-oxidoreductase | NADH + H+ + N-Hydroxy-2-acetamidofluorene => H2O + NAD + 2-Acetamidofluorene | EC 1.7.1.12; KEGG R04046; MetaCyc 1.7.1.12-RXN; Rhea 13109, 13110, 13111, 13112; also called 2-acetamidofluorene:NAD(P)+ oxidoreductase; N-hydroxy-2-acetamidofluorene reductase; N-hydroxy-2-acetylaminofluorene reductase; NAD(P)H2:N-hydroxy-2-acetamidofluorene N-oxidoreductase
rxn02840 | NADPH:N-hydroxy-2-acetamidofluorene N-oxidoreductase | NADPH + H+ + N-Hydroxy-2-acetamidofluorene => H2O + NADP + 2-Acetamidofluorene | EC 1.7.1.12; KEGG R04047; MetaCyc 1.7.1.12-RXN; Rhea 13113, 13114, 13115, 13116; also called 2-acetamidofluorene:NAD(P)+ oxidoreductase; N-hydroxy-2-acetamidofluorene reductase; N-hydroxy-2-acetylaminofluorene reductase; NAD(P)H2:N-hydroxy-2-acetamidofluorene N-oxidoreductase
rxn17261 | NAD(P)H2:N-hydroxy-2-acetamidofluorene N-oxidoreductase | H2O + 2-Acetamidofluorene + NAD-P-OR-NOP <=> H+ + N-Hydroxy-2-acetamidofluorene + NADH-P-OR-NOP | EC 1.7.1.12; MetaCyc 1.7.1.12-RXN; also called 2-acetamidofluorene:NAD(P)+ oxidoreductase; N-hydroxy-2-acetamidofluorene reductase; N-hydroxy-2-acetylaminofluorene reductase
rxn44127 | unnamed reaction | H2O + 2-Acetamidofluorene + NAD-P-OR-NOP <=> H+ + NADH-P-OR-NOP | EC 1.7.1.12; MetaCyc 1.7.1.12-RXN; not balanced as written (MI:C:-15/H:-13/N:-1/O:-2)
rxn07436 | 7-aminomethyl-7-carbaguanine:NADP+ oxidoreductase | 2 NADP + Base Q <=> 2 NADPH + 3 H+ + 7-Cyano-7-deazaguanine | EC 1.7.1.13; KEGG R07605; MetaCyc RXN0-4022; also called 7-cyano-7-deazaguanine reductase; QueF; YkvM; preQ0 oxidoreductase; not balanced as written (MI:C:-5/H:-6/O:-2)
rxn39829 | 7-aminomethyl-7-carbaguanine:NADP+ oxidoreductase | 2 NADP + 7-Aminomethyl-7-carbaguanine <=> 2 NADPH + 3 H+ + 7-Cyano-7-deazaguanine | EC 1.7.1.13; KEGG R07605; MetaCyc RXN0-4022; Rhea 13409, 13410, 13411, 13412
rxn01806 | nitrous-oxide:NAD+ oxidoreductase | NADH + H+ + 2 NO => H2O + NAD + Nitrous oxide | EC 1.7.1.14; KEGG R02492; MetaCyc RXN-12112, RXN-14138; BiGG NHFRBO, NORx; Rhea 29607, 29608, 29609, 29610; also called NADH:flavorubredoxin oxidoreductase; NOR (ambiguous); cytochrome P450nor; fungal nitric oxide reductase
rxn16283 | nitrous-oxide:NADP+ oxidoreductase | NADPH + H+ + 2 NO => H2O + NADP + Nitrous oxide | EC 1.7.1.14; KEGG R09446; MetaCyc RXN-12112, RXN-14137; Rhea 29611, 29612, 29613, 29614; also called NOR (ambiguous); cytochrome P450nor; fungal nitric oxide reductase; nitric oxide reductase [NAD(P), nitrous oxide-forming]
rxn16649 | R09808 | NO + Azide <=> N2 + Nitrous oxide | EC 1.7.1.14; KEGG R09808; not balanced as written (CI:1)
rxn16650 | R09809 | NH3 + NO => H2O + Nitrous oxide | EC 1.7.1.14; KEGG R09809; not balanced as written (MI:H:-2/O:1|CI:-1)
rxn22397 | nitric oxide reductase [NAD(P), nitrous oxide-forming] | H2O + Nitrous oxide + NAD-P-OR-NOP <=> H+ + 2 NO + NADH-P-OR-NOP | EC 1.7.1.14; MetaCyc RXN-12112; also called NOR (ambiguous); cytochrome P450nor; fungal nitric oxide reductase; nitrous oxide:NAD(P) oxidoreductase
rxn25169 | RXN-8815.c | 2 NADPH + 2 H+ + Nitrobenzol => H2O + 2 NADP + N-Hydroxyarylamine | EC 1.7.1.16; MetaCyc RXN-8815; Rhea 52884, 52885, 52886, 52887
rxn26314 | RXN0-5375.c | 2 NADH + 2 H+ + Methyl red <=> 2 NAD + Anthranilate + p-Amino-N,N-dimethylaniline | EC 1.7.1.17, 1.7.1.6; MetaCyc RXN0-5375; Rhea 55872, 55873, 55874, 55875